Reactions and enzymes of one metabolic pathway
1. 2-cis-abscisate + reduced [NADPH-hemoprotein reductase] + dioxygen = 7'-hydroxyabscisate + oxidized [NADPH-hemoprotein reductase] + H2O
   enzyme:  (EC 1.14.14)
   note: natural substrates, generic, protein
   ids: MetaCyc RXN-16465
Gene names in square brackets are Swiss-Prot proteins with that EC number.

Pathway: abscisic acid degradation to 7'-hydroxyabscisate (MetaCyc pathway; reactions matched in BKMS-react)